Down-regulation of IKKB expression in glioma-infiltrating microglia/macrophages is associated with defective inflammatory/immune gene responses in glioblastoma
Down-regulation of IKKβ expression in glioma-infiltrating microglia/macrophages is associated with defective inflammatory/immune gene responses in glioblastoma. Jakub Mieczkowski, et al. Oncotarget. 2015 Oct 20;6(32):33077-33090. PMC4741750, F3

The expression of components of the Toll like receptor (TLR) signaling pathway in merged glioma datasets was plotted. The red color marks higher expression in high grade gliomas, while the blue color represents higher expression in low grade gliomas from merged datasets. The color scale represents magnitude of change. A gene which was not measured on analyzed microarrays, but is important for a graph structure, is marked in white. The lines link components of TLR pathway based on known gene-gene relations and their arrows indicate direction of downstream events.

Text mining of the figure suggests these Homo sapiens genes: MAPK9, MAP2K4, CCL4, MAPK14, TAB1, NFKB1, CXCL10, MAP3K7, NFKBIA, CD40, TLR5, IRAK4, CXCL2, TRAF6, TLR7, MYD88, CD80, TRAF3, PIK3CD, PIK3CB, PIK3CA
